One subsystem of Smallbone2013 - Yeast metabolic model with modular rate law, merged with Pritchard 2002 (BioModels BIOMD0000000473), a genome-scale metabolic model of Saccharomyces cerevisiae S288C: 2 reactions.
The model assigns no subsystems; reactions are grouped by the KEGG pathway of their KEGG reaction, so a group may be only a fragment of its pathway.

reaction | equation | compartment | EC | gene rule | PMID
myo-inositol 1-phosphatase | 1D-myo-inositol 1-phosphate <-> myo-inositol + phosphate | cell | - | - | -
phosphatidylinositol synthase | CDP-diacylglycerol + myo-inositol <-> 1-phosphatidyl-1D-myo-inositol + CMP | cell | - | - | -

Subsystem: Inositol phosphate metabolism